DCANP1 (Homo sapiens): relations recorded in Comparative Toxicogenomics Database

DCANP1 is affected by Arsenic [PMID 25304211]; FREE Fe [PMID 20368581]; Iron [PMID 20368581]; benzo[a]pyrene [PMID 27901495]; nickel atom [PMID 25583101].